An enzyme

## Reaction
* ATP + L-N2-(2-carboxyethyl)arginine = AMP + diphosphate + deoxyamidinoproclavaminate

## Reactions in KEGG
* L-N2-(2-Carboxyethyl)arginine + ATP <=> Deoxyguanidinoproclavaminic acid + AMP + Diphosphate (R05467)

## Substrates
* ATP; L-N2-(2-carboxyethyl)arginine

## Products
* AMP; diphosphate; deoxyamidinoproclavaminate

## Pathways
* Clavulanic acid biosynthesis (map00331)
* Metabolic pathways (map01100)
* Biosynthesis of secondary metabolites (map01110)

The enzyme described above: (carboxyethyl)arginine beta-lactam-synthase
EC 6.3.3.4
Class: Ligases > Forming carbon-nitrogen bonds > Cyclo-ligases
Systematic name: L-N2-(2-carboxyethyl)arginine cyclo-ligase (AMP-forming)
Also called: L-2-N-(2-carboxyethyl)arginine cyclo-ligase (AMP-forming)

## Comment
* Forms part of the pathway for the biosythesis of the beta-lactamase inhibitor clavulanate in Streptomyces clavuligerus. It has been proposed [3] that L-N2-(2-carboxyethyl)arginine is first converted into an acyl-AMP by reaction with ATP and loss of diphosphate, and that the beta-lactam ring is then formed by the intramolecular attack of the beta-nitrogen on the activated carboxy group.

## Orthologs
* (carboxyethyl)arginine beta-lactam-synthase (bls, K12674)

## History
* EC 6.3.3.4 created 2003

## References
* Zhou J et al. Spectroscopic studies of substrate interactions with clavaminate synthase 2, a multifunctional alpha-KG-dependent non-heme iron enzyme: correlation with mechanisms and reactivities. J Am Chem Soc 123:7388-98 (2001) PMID:11472170
* Townsend CA. New reactions in clavulanic acid biosynthesis. Curr Opin Chem Biol 6:583-9 (2002) PMID:12413541
* Bachmann BO et al. beta-Lactam synthetase: a new biosynthetic enzyme. Proc Natl Acad Sci U S A 95:9082-6 (1998) PMID:9689037
